N-carbamoyl-L-glutamate + H2O + 2 H(+) = L-glutamate + NH4(+) + CO2
Rhea reaction RHEA:84011

Left side:
- N-carbamoyl-L-glutamate [N-carbamoyl-L-glutamate(2−)]: CHEBI:229697; formula C6H8N2O5, charge -2; SMILES NC(=O)N[C@@H](CCC(=O)[O-])C(=O)[O-]
- H2O [water]: CHEBI:15377; formula H2O, charge 0; SMILES O
- 2 x H(+) [hydron]: CHEBI:15378; formula H, charge 1; SMILES [H+]
Right side:
- L-glutamate [L-glutamate(1−)]: CHEBI:29985; formula C5H8NO4, charge -1; SMILES [NH3+][C@@H](CCC(=O)[O-])C(=O)[O-]
- NH4(+) [ammonium]: CHEBI:28938; formula H4N, charge 1; SMILES [NH4+]
- CO2 [carbon dioxide]: CHEBI:16526; formula CO2, charge 0; SMILES O=C=O
Reaction SMILES (left to right): NC(=O)N[C@@H](CCC(=O)[O-])C(=O)[O-].[H]O[H].[H+].[H+]>>[NH3+][C@@H](CCC(=O)[O-])C(=O)[O-].[H][N+]([H])([H])[H].O=C=O
Status: approved, chemically balanced.
Gene Ontology function: GO:0050538 N-carbamoyl-L-amino-acid hydrolase activity
Specific form of: an N-carbamoyl-L-alpha-amino acid + H2O + 2 H(+) = an L-alpha-amino acid + NH4(+) + CO2 (RHEA:17581)

Enzymes curated in Swiss-Prot (3 proteins, 3 organisms):
- Burkholderia sp. (strain HME13): ertE, N-carbamoyl-L-glutamic acid amidohydrolase (P0DY12; physiological direction left-to-right; experimental; PMID:39611338)
- Geobacillus stearothermophilus (Bacillus stearothermophilus): amaB, N-carbamoyl-L-amino acid amidohydrolase (P37113; physiological direction left-to-right; experimental; PMID:9023955)
- Paenibacillus sp. (strain Soil724D2): ASG85_10335, N-carbamoyl-L-glutamic acid amidohydrolase (A0A0Q9K4R6; physiological direction left-to-right; experimental; PMID:33544568)

Literature: PMID:9023955, PMID:39611338
